# CASP7
Type: protein
Organism: Homo sapiens
Identifier: P55210
Protein name: Caspase-7

Targets:
1. CASP7 is a component of Caspase 7 complex (complex); regulator modified by cleavage:Asp206. PMID 11701129
2. CASP7 up-regulates the activity of PSEN1 by cleavage at Asp345. PMID 10069390
3. CASP7 up-regulates the activity of PSEN2 by cleavage at Asp326, Asp329. PMID 10069390
4. CASP7 down-regulates PARP1 by cleavage. PMID 11058599